D-ribose degradation in Staphylococcus aureus (strain MW2)

Class: Carbohydrate metabolism

Sub-pathway: D-ribose 5-phosphate from beta-D-ribopyranose
Step 1 of 2: D-ribose pyranase, gene rbsD (MW0245), UniProt Q7A1V6, EC 5.4.99.62
  beta-D-ribopyranose = beta-D-ribofuranose [RHEA:25432]
  Location: Cytoplasm
  Evidence for the pathway: by sequence model
